Glycerophospholipid metabolism in Deinococcus geothermalis (strain DSM 11300 / CIP 105573 / AG-3a)

Class: Membrane lipid metabolism

Member: Glycerol-3-phosphate dehydrogenase [NAD(P)+], gene gpsA (Dgeo_2043), UniProt Q1IWP7, EC 1.1.1.94
  dihydroxyacetone phosphate + NADH + H(+) => sn-glycerol 3-phosphate + NAD(+) [RHEA:11092]
  dihydroxyacetone phosphate + NADPH + H(+) => sn-glycerol 3-phosphate + NADP(+) [RHEA:11096]
  Location: Cytoplasm
  Function: Catalyzes the reduction of the glycolytic intermediate dihydroxyacetone phosphate (DHAP) to sn-glycerol 3-phosphate (G3P), the key precursor for phospholipid synthesis.
  Evidence for the pathway: by sequence model
